Organism: Danio rerio (Zebrafish) (Brachydanio rerio)

Sub-pathway: D-glucuronate from myo-inositol
Step 1 of 1: Inositol oxygenase, gene miox, UniProt Q4V8T0, EC 1.13.99.1
  myo-inositol + O2 = D-glucuronate + H2O + H(+) [RHEA:23696]
  Cofactors: Fe cation
  Location: Cytoplasm

Pathway: myo-inositol degradation into D-glucuronate (polyol metabolism) in Danio rerio (Zebrafish) (Brachydanio rerio).
